Reaction: Periplasmic O antigen group O:65 polysaccharide with a very long chain length (100 repeat units) (MNXM1092397) + 99 undecaprenyl diphosphate (MNXM1364680) = 100 Cytoplasmic O antigen group O:65 repeat unit on undecaprenyl diphosphate carrier (MNXM1094387)
Not balanced or not checked.
Compounds:
- Periplasmic O antigen group O:65 polysaccharide with a very long chain length (100 repeat units) (MNXM1092397; biggM:OA65_VL)
- undecaprenyl diphosphate (MNXM1364680; chebi:53042), C55H92O7P2, charge 0, SMILES CC(C)=CCCC(C)=CCCC(C)=CCCC(C)=CCCC(C)=CCCC(C)=CCCC(C)=CCCC(C)=CCCC(C)=CCCC(C)=CCCC(C)=CCOP(=O)(O)OP(=O)(O)O
- Cytoplasmic O antigen group O:65 repeat unit on undecaprenyl diphosphate carrier (MNXM1094387; biggM:udcdpglcnac_b1_4_glcnac_a1_3_man_b1_4_man)

The same reaction in each source database:
- BiGG: 99 Undecaprenyl diphosphate + Periplasmic O antigen group O:65 polysaccharide with a very long chain length (100 repeat units) = 100 Cytoplasmic O antigen group O:65 repeat unit on undecaprenyl diphosphate carrier

Names: O-antigen group O:65 polymerase for a very long O antigen chain length (>100 repeat units)

Source identifiers: BiGG OA65PVL
MetaNetX MNXR160089
